Reaction: hydrogencarbonate (MNXM1094693) [side 1] + S-glutathionyl-ethacrynic-acid (MNXM162248) [side 1] + 20-hydroxy-(5Z,8Z,11Z,14Z)-eicosatetraenoate (MNXM732711) [side 2] = hydrogencarbonate (MNXM1094693) [side 2] + S-glutathionyl-ethacrynic-acid (MNXM162248) [side 2] + 20-hydroxy-(5Z,8Z,11Z,14Z)-eicosatetraenoate (MNXM732711) [side 1]
Mass and charge balanced. Transport between compartments.

The same reaction in each source database:
- BiGG: Bicarbonate [extracellular] + S-glutathionyl-ethacrynic-acid [extracellular] + W-hydroxyl arachidonic acid [cytosol] = Bicarbonate [cytosol] + S-glutathionyl-ethacrynic-acid [cytosol] + W-hydroxyl arachidonic acid [extracellular]

Names: Resistance-Nodulation-Cell Division (RND)
EC numbers: 2.A.60.1.5
Source identifiers: BiGG r2238
MetaNetX MNXR106135
